# GMNN (geminin DNA replication inhibitor)

Organism: Homo sapiens
Source: PhosphoSitePlus regulatory sites

Modified sites with a known effect (9):
- T25 phosphorylation: NSSVPRRtLKMIQPS | domain Geminin | function: protein stabilization | PMID 23695679
- K100 ubiquitylation: NPSSQYWkEVAEKRR | domain Geminin | function: molecular association, regulation | protein binding: CDT1 (disrupted) | note: inhibits MCM proteins binding to Cdt1;  cancer-derived SPOP mutants increase replication origin ?ring, re-replication, and genome instability, increased by ATR inhibition | PMID 34599168
- K127 ubiquitylation: LHKEIEQkDNEIARL | domain Geminin | function: molecular association, regulation | protein binding: CDT1 (disrupted) | note: inhibits MCM proteins binding to Cdt1;  cancer-derived SPOP mutants increase replication origin ?ring, re-replication, and genome instability, increased by ATR inhibition | PMID 34599168
- Y150 phosphorylation: EVAEHVQyMAELIER | domain Geminin | function: protein stabilization | process: carcinogenesis, induced; cell growth, induced; apoptosis, inhibited | note: induces aneuploidy, promotes transformation | PMID 24789045
- S184 phosphorylation: EEETVEDsLVEDSEI | domain Geminin | function: molecular association, regulation | protein binding: HOXC9 (induced) | PMID 22615398
- S200 phosphorylation: TCAEGTVsSSTDAKP | process: apoptosis, altered | note: regulates geminin cleavage by caspase-3 | PMID 17261582
- S201 phosphorylation: CAEGTVSsSTDAKPC | process: apoptosis, altered | note: regulates geminin cleavage by caspase-3 | PMID 17261582
- S202 phosphorylation: AEGTVSSsTDAKPCI | process: apoptosis, altered | note: regulates geminin cleavage by caspase-3 | PMID 17261582
- T203 phosphorylation: EGTVSSStDAKPCI_ | process: apoptosis, altered | note: regulates geminin cleavage by caspase-3 | PMID 17261582

Protein type: Cell cycle regulation; Motility/polarity/chemotaxis
UniProt: O75496
